RHEA:42752: 23S rRNA (pseudouridine(1915)-N(3))-methyltransferase (part 2 of 3)

Enzyme classification: EC 2.1.1.177, 23S rRNA (pseudouridine(1915)-N(3))-methyltransferase
Equation: pseudouridine(1915) in 23S rRNA + S-adenosyl-L-methionine = N(3)-methylpseudouridine(1915) in 23S rRNA + S-adenosyl-L-homocysteine + H(+)
Left side:
- pseudouridine(1915) in 23S rRNA: GENERIC:10221; reactive part psi-uridine residue (CHEBI:65314, position 1915)
- S-adenosyl-L-methionine [S-adenosyl-L-methionine zwitterion]: CHEBI:59789; formula C15H23N6O5S, charge 1; SMILES C[S+](CC[C@H]([NH3+])C(=O)[O-])C[C@H]1O[C@@H](n2cnc3c(N)ncnc32)[C@H](O)[C@@H]1O
Right side:
- N(3)-methylpseudouridine(1915) in 23S rRNA: GENERIC:10222; reactive part N(3)-methylpseudouridine 5'-phosphate residue (CHEBI:74486, position 1915)
- S-adenosyl-L-homocysteine [S-adenosyl-L-homocysteine zwitterion]: CHEBI:57856; formula C14H20N6O5S, charge 0; SMILES Nc1ncnc2c1ncn2[C@@H]1O[C@H](CSCC[C@H]([NH3+])C(=O)[O-])[C@@H](O)[C@H]1O
- H(+) [hydron]: CHEBI:15378; formula H, charge 1; SMILES [H+]
Reaction SMILES (left to right): *O[C@H]1[C@@H](O)[C@H](C2=CNC(=O)NC2=O)O[C@@H]1COP(*)(=O)[O-].C[S+](CC[C@H]([NH3+])C(=O)[O-])C[C@H]1O[C@@H](N2C=NC3=C2N=CN=C3N)[C@H](O)[C@@H]1O>>*O[C@H]1[C@@H](O)[C@H](C2=CNC(=O)N(C)C2=O)O[C@@H]1COP(*)(=O)[O-].NC1=NC=NC2=C1N=CN2[C@@H]1O[C@H](CSCC[C@H]([NH3+])C(=O)[O-])[C@@H](O)[C@H]1O.[H+]
Status: approved, chemically balanced.
Cross-references: EcoCyc RXN-11592; MetaCyc RXN-11592

- Escherichia fergusonii (strain ATCC 35469 / DSM 13698 / CCUG 18766 / IAM 14443 / JCM 21226 / LMG 7866 / NBRC 102419 / NCTC 12128 / CDC 0568-73): rlmH, Ribosomal RNA large subunit methyltransferase H (B7LLH6; by sequence model)
- Exiguobacterium artemiae (strain DSM 17290 / CCUG 55495 / CIP 109462 / JCM 13490 / 255-15) (Exiguobacterium sibiricum): rlmH, Ribosomal RNA large subunit methyltransferase H (B1YG85; by sequence model)
- Exiguobacterium sp. (strain ATCC BAA-1283 / AT1b): rlmH, Ribosomal RNA large subunit methyltransferase H (C4L022; by sequence model)
- Fervidobacterium nodosum (strain ATCC 35602 / DSM 5306 / Rt17-B1): rlmH, Ribosomal RNA large subunit methyltransferase H (A7HNK6; by sequence model)
- Finegoldia magna (strain ATCC 29328 / DSM 20472 / WAL 2508) (Peptostreptococcus magnus): rlmH, Ribosomal RNA large subunit methyltransferase H (B0S3F3; by sequence model)
- Flavobacterium johnsoniae (strain ATCC 17061 / DSM 2064 / JCM 8514 / BCRC 14874 / CCUG 350202 / NBRC 14942 / NCIMB 11054 / UW101) (Cytophaga johnsonae): rlmH, Ribosomal RNA large subunit methyltransferase H (A5FE53; by sequence model)
- Flavobacterium psychrophilum (strain ATCC 49511 / DSM 21280 / CIP 103535 / JIP02/86): rlmH, Ribosomal RNA large subunit methyltransferase H (A6H0Q2; by sequence model)
- Francisella philomiragia subsp. philomiragia (strain ATCC 25017 / CCUG 19701 / FSC 153 / O#319-036): rlmH, Ribosomal RNA large subunit methyltransferase H (B0TX39; by sequence model)
- Francisella tularensis subsp. holarctica (strain FTNF002-00 / FTA): rlmH, Ribosomal RNA large subunit methyltransferase H (A7NE94; by sequence model)
- Francisella tularensis subsp. holarctica (strain LVS): rlmH, Ribosomal RNA large subunit methyltransferase H (Q2A1Q2; by sequence model)
- Francisella tularensis subsp. holarctica (strain OSU18): rlmH, Ribosomal RNA large subunit methyltransferase H (Q0BKF0; by sequence model)
- Francisella tularensis subsp. novicida (strain ATCC 15482 / CCUG 33449 / U112): rlmH, Ribosomal RNA large subunit methyltransferase H (A0Q842; by sequence model)
- Fusobacterium nucleatum subsp. nucleatum (strain ATCC 25586 / DSM 15643 / BCRC 10681 / CIP 101130 / JCM 8532 / KCTC 2640 / LMG 13131 / VPI 4355): rlmH, Ribosomal RNA large subunit methyltransferase H (Q8RG55; by sequence model)
- Gemmatimonas aurantiaca (strain DSM 14586 / JCM 11422 / NBRC 100505 / T-27): rlmH, Ribosomal RNA large subunit methyltransferase H (C1A8S7; by sequence model)
- Geobacillus kaustophilus (strain HTA426): rlmH, Ribosomal RNA large subunit methyltransferase H (Q5KU84; by sequence model)
- Geobacillus sp. (strain WCH70): rlmH, Ribosomal RNA large subunit methyltransferase H (C5D9W1; by sequence model)
- Geobacillus thermodenitrificans (strain NG80-2): rlmH, Ribosomal RNA large subunit methyltransferase H (A4ITU1; by sequence model)
- Geobacter metallireducens (strain ATCC 53774 / DSM 7210 / GS-15): rlmH, Ribosomal RNA large subunit methyltransferase H (Q39QQ9; by sequence model)
- Geobacter sp. (strain M21): rlmH, Ribosomal RNA large subunit methyltransferase H (C6E7L6; by sequence model)
- Geobacter sulfurreducens (strain ATCC 51573 / DSM 12127 / PCA): rlmH, Ribosomal RNA large subunit methyltransferase H (Q747Q7; by sequence model)
- Geotalea daltonii (strain DSM 22248 / JCM 15807 / FRC-32) (Geobacter daltonii): rlmH, Ribosomal RNA large subunit methyltransferase H (B9M0D9; by sequence model)
- Geotalea uraniireducens (strain Rf4) (Geobacter uraniireducens): rlmH, Ribosomal RNA large subunit methyltransferase H (A5G903; by sequence model)
- Gillisella ampelina (strain ATCC BAA-846 / DSM 112012 / S4) (Agrobacterium vitis): rlmH, Ribosomal RNA large subunit methyltransferase H (B9JUH4; by sequence model)
- Gloeobacter violaceus (strain ATCC 29082 / PCC 7421): rlmH, Ribosomal RNA large subunit methyltransferase H (Q7NKY9; by sequence model)
- Gluconacetobacter diazotrophicus (strain ATCC 49037 / DSM 5601 / CCUG 37298 / CIP 103539 / LMG 7603 / PAl5): rlmH, Ribosomal RNA large subunit methyltransferase H (A9HC19; by sequence model)
- Gluconobacter oxydans (strain 621H) (Gluconobacter suboxydans): rlmH, Ribosomal RNA large subunit methyltransferase H (Q5FRS9; by sequence model)
- Granulibacter bethesdensis (strain ATCC BAA-1260 / CGDNIH1): rlmH, Ribosomal RNA large subunit methyltransferase H (Q0BRE3; by sequence model)
- Haemophilus ducreyi (strain 35000HP / ATCC 700724): rlmH, Ribosomal RNA large subunit methyltransferase H (Q7VKA3; by sequence model)
- Haemophilus influenzae (strain 86-028NP): rlmH, Ribosomal RNA large subunit methyltransferase H (Q4QPL1; by sequence model)
- Haemophilus influenzae (strain ATCC 51907 / DSM 11121 / KW20 / Rd): rlmH, Ribosomal RNA large subunit methyltransferase H (P44470; by sequence model)
- Haemophilus influenzae (strain PittEE): rlmH, Ribosomal RNA large subunit methyltransferase H (A5UBA5; by sequence model)
- Haemophilus influenzae (strain PittGG): rlmH, Ribosomal RNA large subunit methyltransferase H (A5UFK3; by sequence model)
- Hahella chejuensis (strain KCTC 2396): rlmH, Ribosomal RNA large subunit methyltransferase H (Q2SA30; by sequence model)
- Halalkalibacterium halodurans (strain ATCC BAA-125 / DSM 18197 / FERM 7344 / JCM 9153 / C-125) (Bacillus halodurans): rlmH, Ribosomal RNA large subunit methyltransferase H (Q9K5T1; by sequence model)
- Halorhodospira halophila (strain DSM 244 / SL1) (Ectothiorhodospira halophila (strain DSM 244 / SL1)): rlmH, Ribosomal RNA large subunit methyltransferase H (A1WYZ1; by sequence model)
- Halothermothrix orenii (strain H 168 / OCM 544 / DSM 9562): rlmH, Ribosomal RNA large subunit methyltransferase H (B8CZR7; by sequence model)
- Helicobacter acinonychis (strain Sheeba): rlmH, Ribosomal RNA large subunit methyltransferase H (Q17X37; by sequence model)
- Helicobacter hepaticus (strain ATCC 51449 / 3B1): rlmH, Ribosomal RNA large subunit methyltransferase H (Q7VGT3; by sequence model)
- Helicobacter pylori (strain ATCC 700392 / 26695) (Campylobacter pylori): rlmH, Ribosomal RNA large subunit methyltransferase H (O25603; by sequence model)
- Helicobacter pylori (strain DSM 105292 / G27): rlmH, Ribosomal RNA large subunit methyltransferase H (B5Z7V2; by sequence model)
- Helicobacter pylori (strain HPAG1): rlmH, Ribosomal RNA large subunit methyltransferase H (Q1CSS2; by sequence model)
- Helicobacter pylori (strain J99 / ATCC 700824) (Campylobacter pylori J99): rlmH, Ribosomal RNA large subunit methyltransferase H (Q9ZKQ2; by sequence model)
- Helicobacter pylori (strain P12): rlmH, Ribosomal RNA large subunit methyltransferase H (B6JMG9; by sequence model)
- Helicobacter pylori (strain Shi470): rlmH, Ribosomal RNA large subunit methyltransferase H (B2UU96; by sequence model)
- Heliobacterium modesticaldum (strain ATCC 51547 / Ice1): rlmH, Ribosomal RNA large subunit methyltransferase H (B0TA39; by sequence model)
- Herminiimonas arsenicoxydans: rlmH, Ribosomal RNA large subunit methyltransferase H (A4G2M2; by sequence model)
- Histophilus somni (strain 129Pt) (Haemophilus somnus): rlmH, Ribosomal RNA large subunit methyltransferase H (Q0I1H1; by sequence model)
- Histophilus somni (strain 2336) (Haemophilus somnus): rlmH, Ribosomal RNA large subunit methyltransferase H (B0UVQ3; by sequence model)
- Hydrogenovibrio crunogenus (strain DSM 25203 / XCL-2) (Thiomicrospira crunogena): rlmH, Ribosomal RNA large subunit methyltransferase H (Q31IE1; by sequence model)
- Hyphomonas neptunium (strain ATCC 15444): rlmH, Ribosomal RNA large subunit methyltransferase H (Q0C5F9; by sequence model)
- Idiomarina loihiensis (strain ATCC BAA-735 / DSM 15497 / L2-TR): rlmH, Ribosomal RNA large subunit methyltransferase H (Q5QYD9; by sequence model)
- Jannaschia sp. (strain CCS1): rlmH, Ribosomal RNA large subunit methyltransferase H (Q28VG7)
- Janthinobacterium sp. (strain Marseille) (Minibacterium massiliensis): rlmH, Ribosomal RNA large subunit methyltransferase H (A6SVD2; by sequence model)
- Klebsiella pneumoniae subsp. pneumoniae (strain ATCC 700721 / MGH 78578): rlmH, Ribosomal RNA large subunit methyltransferase H (A6T697; by sequence model)
- Klebsiella variicola (strain 342) (Klebsiella pneumoniae): rlmH, Ribosomal RNA large subunit methyltransferase H (B5XZR8; by sequence model)
- Koribacter versatilis (strain Ellin345): rlmH, Ribosomal RNA large subunit methyltransferase H (Q1IVS1; by sequence model)
- Kosmotoga olearia (strain ATCC BAA-1733 / DSM 21960 / TBF 19.5.1): rlmH, Ribosomal RNA large subunit methyltransferase H (C5CFQ6; by sequence model)
- Lachnoclostridium phytofermentans (strain ATCC 700394 / DSM 18823 / ISDg) (Clostridium phytofermentans): rlmH, Ribosomal RNA large subunit methyltransferase H (A9KLG6; by sequence model)
- Lachnospira eligens (strain ATCC 27750 / DSM 3376 / VPI C15-48 / C15-B4) (Eubacterium eligens): rlmH, Ribosomal RNA large subunit methyltransferase H (C4Z0V6; by sequence model)
- Lacticaseibacillus casei (strain BL23) (Lactobacillus casei): rlmH, Ribosomal RNA large subunit methyltransferase H (B3WBI0; by sequence model)
- Lacticaseibacillus paracasei (strain ATCC 334 / BCRC 17002 / CCUG 31169 / CIP 107868 / KCTC 3260 / NRRL B-441) (Lactobacillus paracasei): rlmH, Ribosomal RNA large subunit methyltransferase H (Q033W5; by sequence model)
- Lactiplantibacillus plantarum (strain ATCC BAA-793 / NCIMB 8826 / WCFS1) (Lactobacillus plantarum): rlmH, Ribosomal RNA large subunit methyltransferase H (Q890H4; by sequence model)
- Lactobacillus acidophilus (strain ATCC 700396 / NCK56 / N2 / NCFM): rlmH, Ribosomal RNA large subunit methyltransferase H (Q5FMT8; by sequence model)
- Lactobacillus delbrueckii subsp. bulgaricus (strain ATCC 11842 / DSM 20081 / BCRC 10696 / JCM 1002 / NBRC 13953 / NCIMB 11778 / NCTC 12712 / WDCM 00102 / Lb 14): rlmH, Ribosomal RNA large subunit methyltransferase H (Q1G7S5; by sequence model)
- Lactobacillus delbrueckii subsp. bulgaricus (strain ATCC BAA-365 / Lb-18): rlmH, Ribosomal RNA large subunit methyltransferase H (Q04CM2; by sequence model)
- Lactobacillus gasseri (strain ATCC 33323 / DSM 20243 / BCRC 14619 / CIP 102991 / JCM 1131 / KCTC 3163 / NCIMB 11718 / NCTC 13722 / AM63): rlmH, Ribosomal RNA large subunit methyltransferase H (Q046Z0; by sequence model)
- Lactobacillus helveticus (strain DPC 4571): rlmH, Ribosomal RNA large subunit methyltransferase H (A8YWL2; by sequence model)
- Lactobacillus johnsonii (strain CNCM I-12250 / La1 / NCC 533): rlmH, Ribosomal RNA large subunit methyltransferase H (Q74LW2; by sequence model)
- Lactococcus lactis subsp. cremoris (strain MG1363): rlmH, Ribosomal RNA large subunit methyltransferase H (A2RNT8; by sequence model)
- Lactococcus lactis subsp. cremoris (strain SK11): rlmH, Ribosomal RNA large subunit methyltransferase H (Q02VZ1; by sequence model)
- Lactococcus lactis subsp. lactis (strain IL1403) (Streptococcus lactis): rlmH, Ribosomal RNA large subunit methyltransferase H (Q9CDS7; by sequence model)
- Laribacter hongkongensis (strain HLHK9): rlmH, Ribosomal RNA large subunit methyltransferase H (C1DA28; by sequence model)
- Latilactobacillus sakei subsp. sakei (strain 23K) (Lactobacillus sakei subsp. sakei): rlmH, Ribosomal RNA large subunit methyltransferase H (Q38ZJ4; by sequence model)
- Lawsonia intracellularis (strain PHE/MN1-00): rlmH, Ribosomal RNA large subunit methyltransferase H (Q1MPY2; by sequence model)
- Legionella pneumophila (strain Corby): rlmH, Ribosomal RNA large subunit methyltransferase H (A5IBL8; by sequence model)
- Legionella pneumophila (strain Lens): rlmH, Ribosomal RNA large subunit methyltransferase H (Q5WWX2; by sequence model)
- Legionella pneumophila (strain Paris): rlmH, Ribosomal RNA large subunit methyltransferase H (Q5X5I9; by sequence model)
- Legionella pneumophila subsp. pneumophila (strain Philadelphia 1 / ATCC 33152 / DSM 7513): rlmH, Ribosomal RNA large subunit methyltransferase H (Q5ZVR4; by sequence model)
- Leptothrix cholodnii (strain ATCC 51168 / LMG 8142 / SP-6) (Leptothrix discophora (strain SP-6)): rlmH, Ribosomal RNA large subunit methyltransferase H (B1Y0V7; by sequence model)
- Leuconostoc citreum (strain KM20): rlmH, Ribosomal RNA large subunit methyltransferase H (B1MWX1; by sequence model)
- Leuconostoc mesenteroides subsp. mesenteroides (strain ATCC 8293 / DSM 20343 / BCRC 11652 / CCM 1803 / JCM 6124 / NCDO 523 / NBRC 100496 / NCIMB 8023 / NCTC 12954 / NRRL B-1118 / 37Y): rlmH, Ribosomal RNA large subunit methyltransferase H (Q03UV6; by sequence model)
- Levilactobacillus brevis (strain ATCC 367 / BCRC 12310 / CIP 105137 / JCM 1170 / LMG 11437 / NCIMB 947 / NCTC 947) (Lactobacillus brevis): rlmH, Ribosomal RNA large subunit methyltransferase H (Q03UB1; by sequence model)
- Ligilactobacillus salivarius (strain UCC118) (Lactobacillus salivarius): rlmH, Ribosomal RNA large subunit methyltransferase H (Q1WVS1; by sequence model)
- Limosilactobacillus fermentum (strain NBRC 3956 / LMG 18251) (Lactobacillus fermentum): rlmH, Ribosomal RNA large subunit methyltransferase H (B2GEW8; by sequence model)
- Limosilactobacillus reuteri (strain DSM 20016) (Lactobacillus reuteri): rlmH, Ribosomal RNA large subunit methyltransferase H (A5VHH9; by sequence model)
- Limosilactobacillus reuteri subsp. reuteri (strain JCM 1112) (Lactobacillus reuteri): rlmH, Ribosomal RNA large subunit methyltransferase H (B2G510; by sequence model)
- Listeria innocua serovar 6a (strain ATCC BAA-680 / CLIP 11262): rlmH, Ribosomal RNA large subunit methyltransferase H (Q92EY7; by sequence model)
- Listeria monocytogenes serotype 4a (strain HCC23): rlmH, Ribosomal RNA large subunit methyltransferase H (B8DEV0; by sequence model)
- Listeria monocytogenes serotype 4b (strain CLIP80459): rlmH, Ribosomal RNA large subunit methyltransferase H (C1KZ18; by sequence model)
- Listeria monocytogenes serotype 4b (strain F2365): rlmH, Ribosomal RNA large subunit methyltransferase H (Q724B0; by sequence model)
- Listeria monocytogenes serovar 1/2a (strain ATCC BAA-679 / EGD-e): rlmH, Ribosomal RNA large subunit methyltransferase H (Q8YA66; by sequence model)
- Listeria welshimeri serovar 6b (strain ATCC 35897 / DSM 20650 / CCUG 15529 / CIP 8149 / NCTC 11857 / SLCC 5334 / V8): rlmH, Ribosomal RNA large subunit methyltransferase H (A0AFA6; by sequence model)
- Lysinibacillus sphaericus (strain C3-41): rlmH, Ribosomal RNA large subunit methyltransferase H (B1HPJ4; by sequence model)
- Macrococcoides caseolyticum (strain JCSC5402) (Macrococcus caseolyticus): rlmH, Ribosomal RNA large subunit methyltransferase H (B9E922; by sequence model)
- Magnetococcus marinus (strain ATCC BAA-1437 / JCM 17883 / MC-1): rlmH, Ribosomal RNA large subunit methyltransferase H (A0LCY8; by sequence model)
- Malacoplasma penetrans (strain HF-2) (Mycoplasma penetrans): rlmH, Ribosomal RNA large subunit methyltransferase H (Q8EVP2; by sequence model)
- Mannheimia succiniciproducens (strain KCTC 0769BP / MBEL55E): rlmH, Ribosomal RNA large subunit methyltransferase H (Q65RH0; by sequence model)
- Maricaulis maris (strain MCS10) (Caulobacter maris): rlmH, Ribosomal RNA large subunit methyltransferase H (Q0AKW7; by sequence model)
- Maridesulfovibrio salexigens (strain ATCC 14822 / DSM 2638 / NCIMB 8403 / VKM B-1763) (Desulfovibrio salexigens): rlmH, Ribosomal RNA large subunit methyltransferase H (C6BU53; by sequence model)
- Marinobacter nauticus (strain ATCC 700491 / DSM 11845 / VT8) (Marinobacter aquaeolei): rlmH, Ribosomal RNA large subunit methyltransferase H (A1U3C0; by sequence model)
- Marinomonas sp. (strain MWYL1): rlmH, Ribosomal RNA large subunit methyltransferase H (A6VZ82; by sequence model)
- Mesomycoplasma hyopneumoniae (strain 232) (Mycoplasma hyopneumoniae): rlmH, Ribosomal RNA large subunit methyltransferase H (Q602E6; by sequence model)
- Mesomycoplasma hyopneumoniae (strain 7448) (Mycoplasma hyopneumoniae): rlmH, Ribosomal RNA large subunit methyltransferase H (Q4A908; by sequence model)
- Mesomycoplasma hyopneumoniae (strain J / ATCC 25934 / NCTC 10110) (Mycoplasma hyopneumoniae): rlmH, Ribosomal RNA large subunit methyltransferase H (Q4AAU5; by sequence model)
- Mesoplasma florum (strain ATCC 33453 / NBRC 100688 / NCTC 11704 / L1) (Acholeplasma florum): rlmH, Ribosomal RNA large subunit methyltransferase H (Q6F0Y7; by sequence model)
- Mesorhizobium japonicum (strain LMG 29417 / CECT 9101 / MAFF 303099) (Mesorhizobium loti (strain MAFF 303099)): rlmH, Ribosomal RNA large subunit methyltransferase H (Q98F00; by sequence model)
- Metamycoplasma arthritidis (strain 158L3-1) (Mycoplasma arthritidis): rlmH, Ribosomal RNA large subunit methyltransferase H (B3PNC7; by sequence model)
- Methanococcus maripaludis (strain C5 / ATCC BAA-1333): rlmH, Putative ribosomal RNA large subunit methyltransferase H (A4FXE1; by sequence model)
- Methanococcus maripaludis (strain C6 / ATCC BAA-1332): rlmH, Putative ribosomal RNA large subunit methyltransferase H (A9AAR1; by sequence model)
- Methanococcus maripaludis (strain C7 / ATCC BAA-1331): rlmH, Putative ribosomal RNA large subunit methyltransferase H (A6VFY5; by sequence model)
- Methanococcus maripaludis (strain DSM 14266 / JCM 13030 / NBRC 101832 / S2 / LL): rlmH, Putative ribosomal RNA large subunit methyltransferase H (Q6LYF4; by sequence model)
- Methanococcus vannielii (strain ATCC 35089 / DSM 1224 / JCM 13029 / OCM 148 / SB): rlmH, Putative ribosomal RNA large subunit methyltransferase H (A6UP47; by sequence model)
- Methanocorpusculum labreanum (strain ATCC 43576 / DSM 4855 / Z): rlmH, Putative ribosomal RNA large subunit methyltransferase H (A2SR93; by sequence model)
- Methanoregula boonei (strain DSM 21154 / JCM 14090 / 6A8): rlmH, Putative ribosomal RNA large subunit methyltransferase H (A7IAU3; by sequence model)
- Methanospirillum hungatei JF-1 (strain ATCC 27890 / DSM 864 / NBRC 100397 / JF-1): rlmH, Putative ribosomal RNA large subunit methyltransferase H (Q2FTV8; by sequence model)
- Methanothrix thermoacetophila (strain DSM 6194 / JCM 14653 / NBRC 101360 / PT) (Methanosaeta thermophila): rlmH, Putative ribosomal RNA large subunit methyltransferase H (A0B913; by sequence model)
- Methylibium petroleiphilum (strain ATCC BAA-1232 / LMG 22953 / PM1): rlmH, Ribosomal RNA large subunit methyltransferase H (A2SFG5; by sequence model)
- Methylobacillus flagellatus (strain ATCC 51484 / DSM 6875 / VKM B-1610 / KT): rlmH, Ribosomal RNA large subunit methyltransferase H (Q1H3S5; by sequence model)
- Methylobacterium nodulans (strain LMG 21967 / CNCM I-2342 / ORS 2060): rlmH, Ribosomal RNA large subunit methyltransferase H (B8IEM4; by sequence model)
- Methylobacterium radiotolerans (strain ATCC 27329 / DSM 1819 / JCM 2831 / NBRC 15690 / NCIMB 10815 / 0-1): rlmH, Ribosomal RNA large subunit methyltransferase H (B1M692; by sequence model)
- Methylobacterium sp. (strain 4-46): rlmH, Ribosomal RNA large subunit methyltransferase H (B0UP23; by sequence model)
- Methylocella silvestris (strain DSM 15510 / CIP 108128 / LMG 27833 / NCIMB 13906 / BL2): rlmH, Ribosomal RNA large subunit methyltransferase H (B8ENA6; by sequence model)
- Methylococcus capsulatus (strain ATCC 33009 / NCIMB 11132 / Bath): rlmH, Ribosomal RNA large subunit methyltransferase H (Q60BT8; by sequence model)
- Methylorubrum extorquens (strain CM4 / NCIMB 13688) (Methylobacterium extorquens): rlmH, Ribosomal RNA large subunit methyltransferase H (B7L2C1; by sequence model)
- Methylorubrum extorquens (strain PA1) (Methylobacterium extorquens): rlmH, Ribosomal RNA large subunit methyltransferase H (A9W528; by sequence model)
- Methylorubrum populi (strain ATCC BAA-705 / NCIMB 13946 / BJ001) (Methylobacterium populi): rlmH, Ribosomal RNA large subunit methyltransferase H (B1Z888; by sequence model)
- Moorella thermoacetica (strain ATCC 39073 / JCM 9320): rlmH, Ribosomal RNA large subunit methyltransferase H (Q2RFU1; by sequence model)
- Mycoplasma capricolum subsp. capricolum (strain California kid / ATCC 27343 / NCTC 10154): rlmH, Ribosomal RNA large subunit methyltransferase H (Q2SRU4; by sequence model)
- Mycoplasma mobile (strain ATCC 43663 / 163K / NCTC 11711) (Mesomycoplasma mobile): rlmH, Ribosomal RNA large subunit methyltransferase H (Q6KID5; by sequence model)
- Mycoplasma mycoides subsp. mycoides SC (strain CCUG 32753 / NCTC 10114 / PG1): rlmH, Ribosomal RNA large subunit methyltransferase H (Q6MTI4; by sequence model)
- Mycoplasmopsis agalactiae (strain NCTC 10123 / CIP 59.7 / PG2) (Mycoplasma agalactiae): rlmH, Ribosomal RNA large subunit methyltransferase H (A5IXW4; by sequence model)
- Mycoplasmopsis pulmonis (strain UAB CTIP) (Mycoplasma pulmonis): rlmH, Ribosomal RNA large subunit methyltransferase H (Q98QV7; by sequence model)
- Mycoplasmopsis synoviae (strain 53) (Mycoplasma synoviae): rlmH, Ribosomal RNA large subunit methyltransferase H (Q4A5P7; by sequence model)
- Myxococcus xanthus (strain DK1622): rlmH, Ribosomal RNA large subunit methyltransferase H (Q1DCX5; by sequence model)
- Natranaerobius thermophilus (strain ATCC BAA-1301 / DSM 18059 / JW/NM-WN-LF): rlmH, Ribosomal RNA large subunit methyltransferase H (B2A3L2; by sequence model)
- Neisseria gonorrhoeae (strain ATCC 700825 / FA 1090): rlmH, Ribosomal RNA large subunit methyltransferase H (Q5F554; by sequence model)
- Neisseria gonorrhoeae (strain NCCP11945): rlmH, Ribosomal RNA large subunit methyltransferase H (B4RR86; by sequence model)
- Neisseria meningitidis serogroup A / serotype 4A (strain DSM 15465 / Z2491): rlmH, Ribosomal RNA large subunit methyltransferase H (P67518; by sequence model)
- Neisseria meningitidis serogroup B (strain ATCC BAA-335 / MC58): rlmH, Ribosomal RNA large subunit methyltransferase H (P67519; by sequence model)
- Neisseria meningitidis serogroup C (strain 053442): rlmH, Ribosomal RNA large subunit methyltransferase H (A9M0D2; by sequence model)
- Neisseria meningitidis serogroup C / serotype 2a (strain ATCC 700532 / DSM 15464 / FAM18): rlmH, Ribosomal RNA large subunit methyltransferase H (A1KWA0; by sequence model)
- Nitratidesulfovibrio vulgaris (strain ATCC 29579 / DSM 644 / CCUG 34227 / NCIMB 8303 / VKM B-1760 / Hildenborough) (Desulfovibrio vulgaris): rlmH, Ribosomal RNA large subunit methyltransferase H (Q72CM9; by sequence model)
- Nitratidesulfovibrio vulgaris (strain DP4) (Desulfovibrio vulgaris): rlmH, Ribosomal RNA large subunit methyltransferase H (A1VEG0; by sequence model)
- Nitratidesulfovibrio vulgaris (strain DSM 19637 / Miyazaki F) (Desulfovibrio vulgaris): rlmH, Ribosomal RNA large subunit methyltransferase H (B8DNW9; by sequence model)
- Nitratiruptor sp. (strain SB155-2): rlmH, Ribosomal RNA large subunit methyltransferase H (A6Q496; by sequence model)
- Nitrobacter hamburgensis (strain DSM 10229 / NCIMB 13809 / X14): rlmH, Ribosomal RNA large subunit methyltransferase H (Q1QQT4; by sequence model)
- Nitrobacter winogradskyi (strain ATCC 25391 / DSM 10237 / CIP 104748 / NCIMB 11846 / Nb-255): rlmH, Ribosomal RNA large subunit methyltransferase H (Q3SVH7; by sequence model)
- Nitrosococcus oceani (strain ATCC 19707 / BCRC 17464 / JCM 30415 / NCIMB 11848 / C-107): rlmH, Ribosomal RNA large subunit methyltransferase H (Q3J7T4; by sequence model)
- Nitrosomonas europaea (strain ATCC 19718 / CIP 103999 / KCTC 2705 / NBRC 14298): rlmH, Ribosomal RNA large subunit methyltransferase H (P59733; by sequence model)
- Nitrosomonas eutropha (strain DSM 101675 / C91 / Nm57): rlmH, Ribosomal RNA large subunit methyltransferase H (Q0AFM7; by sequence model)
- Nitrosospira multiformis (strain ATCC 25196 / NCIMB 11849 / C 71): rlmH, Ribosomal RNA large subunit methyltransferase H (Q2YC51; by sequence model)
- Novosphingobium aromaticivorans (strain ATCC 700278 / DSM 12444 / CCUG 56034 / CIP 105152 / NBRC 16084 / F199): rlmH, Ribosomal RNA large subunit methyltransferase H (Q2GCB7; by sequence model)
- Oceanobacillus iheyensis (strain DSM 14371 / CIP 107618 / JCM 11309 / KCTC 3954 / HTE831): rlmH, Ribosomal RNA large subunit methyltransferase H (Q8EL52; by sequence model)
- Oenococcus oeni (strain ATCC BAA-331 / PSU-1): rlmH, Ribosomal RNA large subunit methyltransferase H (Q04HG9; by sequence model)
- Oleidesulfovibrio alaskensis (strain ATCC BAA-1058 / DSM 17464 / G20) (Desulfovibrio alaskensis): rlmH, Ribosomal RNA large subunit methyltransferase H (Q30Z08; by sequence model)
- Parabacteroides distasonis (strain ATCC 8503 / DSM 20701 / CIP 104284 / JCM 5825 / NCTC 11152): rlmH, Ribosomal RNA large subunit methyltransferase H (A6LDQ1; by sequence model)
- Paraburkholderia phymatum (strain DSM 17167 / CIP 108236 / LMG 21445 / STM815) (Burkholderia phymatum): rlmH, Ribosomal RNA large subunit methyltransferase H (B2JE39; by sequence model)
- Paraburkholderia phytofirmans (strain DSM 17436 / LMG 22146 / PsJN) (Burkholderia phytofirmans): rlmH, Ribosomal RNA large subunit methyltransferase H (B2T2A0; by sequence model)
- Paraburkholderia xenovorans (strain LB400): rlmH, Ribosomal RNA large subunit methyltransferase H (Q142M1; by sequence model)
- Paracidovorax citrulli (strain AAC00-1) (Acidovorax citrulli): rlmH, Ribosomal RNA large subunit methyltransferase H (A1TS23; by sequence model)
- Paracoccus denitrificans (strain Pd 1222): rlmH, Ribosomal RNA large subunit methyltransferase H (A1B510; by sequence model)
- Paramagnetospirillum magneticum (strain ATCC 700264 / AMB-1) (Magnetospirillum magneticum): rlmH, Ribosomal RNA large subunit methyltransferase H (Q2VZT7; by sequence model)
- Parasynechococcus marenigrum (strain WH8102): rlmH, Ribosomal RNA large subunit methyltransferase H (Q7U7D7; by sequence model)
- Parvibaculum lavamentivorans (strain DS-1 / DSM 13023 / NCIMB 13966): rlmH, Ribosomal RNA large subunit methyltransferase H (A7HT62; by sequence model)
- Pasteurella multocida (strain Pm70): rlmH, Ribosomal RNA large subunit methyltransferase H (Q9CJR9; by sequence model)
- Pectobacterium atrosepticum (strain SCRI 1043 / ATCC BAA-672) (Erwinia carotovora subsp. atroseptica): rlmH, Ribosomal RNA large subunit methyltransferase H (Q6D7M1; by sequence model)
- Pectobacterium carotovorum subsp. carotovorum (strain PC1): rlmH, Ribosomal RNA large subunit methyltransferase H (C6DBW3; by sequence model)
- Pediococcus pentosaceus (strain ATCC 25745 / CCUG 21536 / LMG 10740 / 183-1w): rlmH, Ribosomal RNA large subunit methyltransferase H (Q03D72; by sequence model)
- Pelobacter propionicus (strain DSM 2379 / NBRC 103807 / OttBd1): rlmH, Ribosomal RNA large subunit methyltransferase H (A1AV33; by sequence model)
- Pelotomaculum thermopropionicum (strain DSM 13744 / JCM 10971 / SI): rlmH, Ribosomal RNA large subunit methyltransferase H (A5CY81; by sequence model)
- Petrotoga mobilis (strain DSM 10674 / SJ95): rlmH, Ribosomal RNA large subunit methyltransferase H (A9BHV5; by sequence model)
- Phenylobacterium zucineum (strain HLK1): rlmH, Ribosomal RNA large subunit methyltransferase H (B4RD56; by sequence model)
- Phocaeicola vulgatus (strain ATCC 8482 / DSM 1447 / JCM 5826 / CCUG 4940 / NBRC 14291 / NCTC 11154) (Bacteroides vulgatus): rlmH, Ribosomal RNA large subunit methyltransferase H (A6L2W9; by sequence model)
- Photobacterium profundum (strain SS9): rlmH, Ribosomal RNA large subunit methyltransferase H (Q6LN94; by sequence model)
- Photorhabdus laumondii subsp. laumondii (strain DSM 15139 / CIP 105565 / TT01) (Photorhabdus luminescens subsp. laumondii): rlmH, Ribosomal RNA large subunit methyltransferase H (Q7N760; by sequence model)
- Polaromonas naphthalenivorans (strain CJ2): rlmH, Ribosomal RNA large subunit methyltransferase H (A1VN17; by sequence model)
- Polaromonas sp. (strain JS666 / ATCC BAA-500): rlmH, Ribosomal RNA large subunit methyltransferase H (Q12C39; by sequence model)
- Polynucleobacter asymbioticus (strain DSM 18221 / CIP 109841 / QLW-P1DMWA-1) (Polynucleobacter necessarius subsp. asymbioticus): rlmH, Ribosomal RNA large subunit methyltransferase H (A4SWG7; by sequence model)
- Polynucleobacter necessarius subsp. necessarius (strain STIR1): rlmH, Ribosomal RNA large subunit methyltransferase H (B1XVK0; by sequence model)
- Porphyromonas gingivalis (strain ATCC 33277 / DSM 20709 / CIP 103683 / JCM 12257 / NCTC 11834 / 2561): rlmH, Ribosomal RNA large subunit methyltransferase H (B2RH13; by sequence model)
- Porphyromonas gingivalis (strain ATCC BAA-308 / W83): rlmH, Ribosomal RNA large subunit methyltransferase H (Q7MT92; by sequence model)
- Prochlorococcus marinus (strain AS9601): rlmH, Ribosomal RNA large subunit methyltransferase H (A2BQZ8; by sequence model)
- Prochlorococcus marinus (strain MIT 9211): rlmH, Ribosomal RNA large subunit methyltransferase H (A9B9X8; by sequence model)
- Prochlorococcus marinus (strain MIT 9215): rlmH, Ribosomal RNA large subunit methyltransferase H (A8G4N9; by sequence model)
- Prochlorococcus marinus (strain MIT 9301): rlmH, Ribosomal RNA large subunit methyltransferase H (A3PCS1; by sequence model)
- Prochlorococcus marinus (strain MIT 9303): rlmH, Ribosomal RNA large subunit methyltransferase H (A2CA37; by sequence model)
- Prochlorococcus marinus (strain MIT 9312): rlmH, Ribosomal RNA large subunit methyltransferase H (Q31B21; by sequence model)
- Prochlorococcus marinus (strain MIT 9313): rlmH, Ribosomal RNA large subunit methyltransferase H (Q7V7V1; by sequence model)
- Prochlorococcus marinus (strain MIT 9515): rlmH, Ribosomal RNA large subunit methyltransferase H (A2BWR4; by sequence model)
- Prochlorococcus marinus (strain NATL1A): rlmH, Ribosomal RNA large subunit methyltransferase H (A2C1Z3; by sequence model)
- Prochlorococcus marinus (strain NATL2A): rlmH, Ribosomal RNA large subunit methyltransferase H (Q46L60; by sequence model)
- Prochlorococcus marinus (strain SARG / CCMP1375 / SS120): rlmH, Ribosomal RNA large subunit methyltransferase H (Q7VCH9; by sequence model)
- Prochlorococcus marinus subsp. pastoris (strain CCMP1986 / NIES-2087 / MED4): rlmH, Ribosomal RNA large subunit methyltransferase H (Q7V1D9; by sequence model)
- Proteus mirabilis (strain HI4320): rlmH, Ribosomal RNA large subunit methyltransferase H (B4EV08; by sequence model)
- Protochlamydia amoebophila (strain UWE25): rlmH, Ribosomal RNA large subunit methyltransferase H (Q6MAG7; by sequence model)
- Pseudoalteromonas atlantica (strain T6c / ATCC BAA-1087): rlmH, Ribosomal RNA large subunit methyltransferase H (Q15VK5; by sequence model)
- Pseudoalteromonas translucida (strain TAC 125): rlmH, Ribosomal RNA large subunit methyltransferase H (Q3IJ98; by sequence model)
- Pseudomonas aeruginosa (strain ATCC 15692 / DSM 22644 / CIP 104116 / JCM 14847 / LMG 12228 / 1C / PRS 101 / PAO1): rlmH, Ribosomal RNA large subunit methyltransferase H (Q9HX23; by sequence model)
